Reaction: D-maltose = Oligosaccharides + glucose
Not balanced or not checked.
Compounds:
- D-maltose (MNXM1106000; chebi:17306), C12H22O11, charge 0, SMILES OC[C@H]1O[C@H](O[C@H]2[C@H](O)[C@@H](O)C(O)O[C@@H]2CO)[C@H](O)[C@@H](O)[C@@H]1O
- Oligosaccharides (MNXM727758; seedM:cpd27724)
- glucose (MNXM7381; metacycM:Glucose), C6H12O6, charge 0, SMILES OCC1OC(O)[C@H](O)[C@@H](O)[C@@H]1O

The same reaction in each source database:
- ModelSEED: Maltose = Glucose + Oligosaccharides

Names: T-enzyme; (1->4)-alpha-D-glucan:(1->4)-alpha-D-glucan(D-glucose) 6-alpha-D-glucosyltransferase; 1,4-alpha-D-glucan 6-alpha-D-glucosyltransferase; 1,4-alpha-D-glucan:1,4-alpha-D-glucan(D-glucose) 6-alpha-D-glucosyltransferase; 1,4-alpha-glucan 6-alpha-glucosyltransferase; 2.4.1.24-RXN.c; D-glucosyltransferase; oligoglucan-branching glycosyltransferase
EC numbers: 2.4.1.24 (1,4-alpha-glucan 6-alpha-glucosyltransferase)
Source identifiers: ModelSEED rxn17585
MetaNetX MNXR174125
